EC 2.5.1.81: geranylfarnesyl diphosphate synthase (BRENDA)
Synonyms: AtIDS1, AtIDS10, AtIDS6, AtIDS7, AtIDS9, C25 farnesylgeranyl diphosphate synthase, C25 FGPP synthase, farnesyl diphosphate synthase, farnesylgeranyl diphosphate synthase, FGPP synthase, Fgs, GFDP synthase, GFDP-forming enzyme, GFDPS, GFPS, IDS3, Lc-GFDPS, MM_0789
BRENDA pathways: isoprenoid biosynthesis
MetaCyc pathways: C25,25 CDP-archaeol biosynthesis; ophiobolin F biosynthesis; stellatic acid biosynthesis

Tachibana, A.; Yano, Y.; Otani, S.; Nomura, N.; Sako, Y.; Taniguchi, M. Novel prenyltransferase gene encoding farnesylgeranyl diphosphate synthase from a hyperthermophilic archaeon,Aeropyrum pernix. Molecular evolution with alteration in product specificity (2000), Eur. J. Biochem., 267, 321-328.
Organisms: Aeropyrum pernix
Protein: fgs (Q9UWR6)
Natural substrates and products: (2E,6E)-farnesyl diphosphate + 2 isopentenyl diphosphate -> (2E,6E,10E,14E)-geranylfarnesyl diphosphate + 2 diphosphate (Aeropyrum pernix does not possess geranylgeranyl diphosphate synthase and has only C25-C25 ether lipids, but no C20-containing ether lipids. Aeropyrum pernix farnesylgeranyl diphosphate synthase is important in the biosynthesis of the hydrocarbon moiety of membrane lipids)
Substrates and products: (2E,6E)-farnesyl diphosphate + 2 isopentenyl diphosphate -> (2E,6E,10E,14E)-geranylfarnesyl diphosphate + 2 diphosphate (farnesyl diphosphate is the allylic substrate with the highest activity); dimethylallyl diphosphate + 4 isopentenyl diphosphate -> (2E,6E,10E,14E)-geranylfarnesyl diphosphate + 4 diphosphate (dimethylallyl diphosphate shows 28% of the activity with farnesyl diphosphate; product: large amounts of intermediates are formed: geranyl diphosphate, farnesyl diphosphate, geranylgeranyl diphosphate); geranyl diphosphate + 3 isopentenyl diphosphate -> (2E,6E,10E,14E)-geranylfarnesyl diphosphate + 3 diphosphate (geranyl diphosphate shows 72% of the activity with farnesyl diphosphate); geranylgeranyl diphosphate + isopentenyl diphosphate -> (2E,6E,10E,14E)-geranylfarnesyl diphosphate + diphosphate (geranylgeranyl diphosphate shows 65% of the activity with farnesyl diphosphate)
pH optimum: 7.5 (assay at)
Cloning: expressed in Escherichia coli as a glutathione S-transferase fusion protein
Names used: C25 farnesylgeranyl diphosphate synthase; farnesylgeranyl diphosphate synthase; FGPP synthase; Fgs

Tachibana, A. A novel prenyltransferase, farnesylgeranyl diphosphate synthase, from the haloalkaliphilic archaeon, Natronobacterium pharaonis (1994), FEBS Lett., 341, 291-294.
Organisms: Natronomonas pharaonis
Natural substrates and products: geranylgeranyl diphosphate + isopentenyl diphosphate -> (2E,6E,10E,14E)-geranylfarnesyl diphosphate + diphosphate (the enzyme may synthesize a precursor for the C25 moiety of C20,C25 diether lipids)
Substrates and products: (2E,6E)-farnesyl diphosphate + 2 isopentenyl diphosphate -> (2E,6E,10E,14E)-geranylfarnesyl diphosphate + 2 diphosphate (farnesyl diphosphate shows 93% of the activity with geranylgeranyl diphosphate. Stereochemistry of farnesylgeranyl diphosphate synthesized by FGPP synthase is unclear, but may be an all-E isomer because the same isomer is produced when dimethylallyl diphosphate, geranyl diphosphate, and (all-E)-farnesyl diphosphate, as well as (all-E)-geranylgeranyl diphosphate, are used as substrates. The stereochemistry of the C25 moiety of C20,C25-diether lipids is identical with that of the C20 moiety); dimethylallyl diphosphate + 4 isopentenyl diphosphate -> (2E,6E,10E,14E)-geranylfarnesyl diphosphate + 4 diphosphate (dimethylallyl diphosphate shows 51% of the activity with farnesyl diphosphate. Stereochemistry of farnesylgeranyl diphosphate synthesized by FGPP synthase is unclear, but may be an all-E isomer because the same isomer is produced when dimethylallyl diphosphate, geranyl diphosphate, and (all-E)-farnesyl diphosphate, as well as (all-E)-geranylgeranyl diphosphate, are used as substrates. The stereochemistry of the C25 moiety of C20,C25-diether lipids is identical with that of the C20 moiety; product: large amounts of intermediates are formed: geranyl diphosphate, farnesyl diphosphate, geranylgeranyl diphosphate); geranyl diphosphate + 3 isopentenyl diphosphate -> (2E,6E,10E,14E)-geranylfarnesyl diphosphate + 3 diphosphate (geranyl diphosphate shows 81% of the activity with farnesyl diphosphate. Stereochemistry of farnesylgeranyl diphosphate synthesized by FGPP synthase is unclear, but may be an all-E isomer because the same isomer is produced when dimethylallyl diphosphate, geranyl diphosphate, and (all-E)-farnesyl diphosphate, as well as (all-E)-geranylgeranyl diphosphate, are used as substrates. The stereochemistry of the C25 moiety of C20,C25-diether lipids is identical with that of the C20 moiety); geranylgeranyl diphosphate + isopentenyl diphosphate -> (2E,6E,10E,14E)-geranylfarnesyl diphosphate + diphosphate (geranylgeranyl diphosphate is the allylic substrate with the highest activity. Stereochemistry of farnesylgeranyl diphosphate synthesized by FGPP synthase is unclear, but may be an all-E isomer because the same isomer is produced when dimethylallyl diphosphate, geranyl diphosphate, and (all-E)-farnesyl diphosphate, as well as (all-E)-geranylgeranyl diphosphate, are used as substrates. The stereochemistry of the C25 moiety of C20,C25-diether lipids is identical with that of the C20 moiety)
Molecular weight: 76000 Da (gel filtration)
Names used: farnesyl diphosphate synthase; FGPP synthase

Lee, P.C.; Mijts, B.N.; Petri, R.; Watts, K.T.; Schmidt-Dannert, C. Alteration of product specificity of Aeropyrum pernix farnesylgeranyl diphosphate synthase (Fgs) by directed evolution (2004), Protein Eng. Des. Sel., 17, 771-777.
Organisms: Aeropyrum pernix
Protein: fgs (Q9UWR6)
Variants: directed evolution is used to create mutant FGPP synthases that confirm the importance of amino acids upstream of the FARM of prenyl diphosphate synthases and demonstrate the significance of mutations upstream of an additional conserved region (141GQ142). Product chain-length distribution can be also controlled by a structural change provoked by a cooperative interaction of amino acids
Cloning: expression of wild-type and mutant enzymes in Escherichia coli
Names used: C25 FGPP synthase; farnesylgeranyl diphosphate synthase; Fgs

Ogawa, T.; Yoshimura, T.; Hemmi, H. Geranylfarnesyl diphosphate synthase from Methanosarcina mazei: Different role, different evolution (2010), Biochem. Biophys. Res. Commun., 393, 16-20.
Organisms: Methanosarcina mazei
Protein: MM_0789 (Q8PYS1) (Gö1)
Natural substrates and products: farnesyl diphosphate + 2 isopentenyl diphosphate -> (2E,6E,10E,14E)-geranylfarnesyl diphosphate + 2 diphosphate (biosynthesis of the polyprenyl side-chain of methanophenazine, an electron carrier utilized for methanogenesis); geranylgeranyl diphosphate + isopentenyl diphosphate -> (2E,6E,10E,14E)-geranylfarnesyl diphosphate + diphosphate (biosynthesis of the polyprenyl side-chain of methanophenazine, an electron carrier utilized for methanogenesis)
Substrates and products: farnesyl diphosphate + 2 isopentenyl diphosphate -> (2E,6E,10E,14E)-geranylfarnesyl diphosphate + 2 diphosphate (the enzyme prefers geranylgeranyl diphosphate and farnesyl diphosphate as allylic substrate; product: (2E,6E,10E,14E)-geranylfarnesyl diphosphate is the main product, a considerable amount of geranylgeranyl diphosphate as an intermediate is also observed); geranyl diphosphate + 3 isopentenyl diphosphate -> (2E,6E,10E,14E)-geranylfarnesyl diphosphate + 3 diphosphate (slight activity); geranylgeranyl diphosphate + isopentenyl diphosphate -> (2E,6E,10E,14E)-geranylfarnesyl diphosphate + diphosphate (the enzyme prefers geranylgeranyl diphosphate and farnesyl diphosphate as allylic substrate); dimethylally diphosphate is not accepted as substrate
Metals and ions: Mg2+ (maximal activity around 5.0 mM, no activity with other divalent cations such as Ca2+, Mn2+, and Zn2+)
Subunits: x * 33000, SDS-PAGE, calculated from sequence
Molecular weight: 33000 Da (x * 33000, SDS-PAGE, calculated from sequence)
pH optimum: 7
Temperature optimum: 40 °C
Names used: MM_0789

Ogawa, T.; Yoshimura, T.; Hemmi, H. Connected cavity structure enables prenyl elongation across the dimer interface in mutated geranylfarnesyl diphosphate synthase from Methanosarcina mazei (2011), Biochem. Biophys. Res. Commun., 409, 333-337.
Organisms: Methanosarcina mazei
Protein: MM_0789 (Q8PYS1)
Substrates and products: geranylgeranyl diphosphate + isopentenyl diphosphate -> (2E,6E,10E,14E)-geranylfarnesyl diphosphate + diphosphate (product: among mutants, in which the bulky residues that constitute the bottom of the product-accommodating cavity is replaced with alanine, those having mutations on an alpha-helix existing at the subunit interface yield longer products); the residues in chain length determination region III are the predominant factor in the determination of the product specificity
Variants: D109A (mutation leads to the production of longer prenyl diphosphates from C30 to C35, but at small rates); I112A (chain length of the products of mutant I112A reaches up to C70 or longer, which is three times as long as that of the wild type. A large fraction of the longer products is C45-50, which is nearly twice as long as wild-type); II116A (mutation leads to the production of longer prenyl diphosphates from C30 to C35, but at small rates); M137A (slight increase in chain length of products); M72A (slight increase in chain length of products)
Subunits: dimer (2 * 33836, calculated)
Molecular weight: 33836 Da (2 * 33836, calculated); 48900 Da (gel filtration)
Crystal structure: model structure of mutant I112A, calculated using the model of wild-type GFPS as a template. In wild-type enzyme, the I112 on each subunit is located next to the I112 on the other at the dimer interface, to separate the two reaction cavities. In the mutant enzyme, the substitution of I112 by alanine results in the formation of a large tunnel between dimer subunits, enabling prenyl diphosphates to elongate through the newly-created path from one cavity to the other, thus yielding extremely lengthened prenyl diphosphates
Names used: GFPS

Liu, Y.; Luo, S.H.; Schmidt, A.; Wang, G.D.; Sun, G.L.; Grant, M.; Kuang, C.; Yang, M.J.; Jing, S.X.; Li, C.H.; Schneider, B.; Gershenzon, J.; Li, S.H. A geranylfarnesyl diphosphate synthase provides the precursor for sesterterpenoid (C25) formation in the glandular trichomes of the mint species Leucosceptrum canum (2016), Plant Cell, 28, 804-822.
Organisms: Leucosceptrum canum
Protein: gene Lc-GFDPS
Natural substrates and products: geranylgeranyl diphosphate + isopentenyl diphosphate -> (2E,6E,10E,14E)-geranylfarnesyl diphosphate + diphosphate
Metals and ions: no activation by Mg2+ and Mn2+
Activators (+): Tween 20 (highly activating)
KM: 0.00165 mM for geranylgeranyl diphosphate (pH 7.5, 30°C); 0.00304 mM for isopentenyl diphosphate (pH 7.5, 30°C)
kcat: 0.00000517 s-1 for geranylgeranyl diphosphate (pH 7.5, 30°C); 0.0000082 s-1 for isopentenyl diphosphate (pH 7.5, 30°C)
kcat/KM: 0.0028 mM-1 s-1 for isopentenyl diphosphate (pH 7.5, 30°C); 0.003 mM-1 s-1 for geranylgeranyl diphosphate (pH 7.5, 30°C)
Function: evolution (phylogenetic analysis suggest that GFDPS probably evolved from plant geranylgeranyl diphosphate synthase under the influence of positive selection. Lc-GFDPS clusters in subcluster Ia, which is dominated by GGDPS sequences); metabolism (biosynthesis of the C25 precursor geranylfarnesyl diphosphate to leucosceptroid sesterterpenoids is catalyzed by enzyme GFDPS that uses substrates geranylgeranyl diphosphate and Iisopentenyl diphosphate derived from the plastidial MEP pathway, overview); physiological function (the geranylfarnesyl diphosphate synthase provides the precursor for sesterterpenoid (C25) formation in the glandular trichomes of the mint species Leucosceptrum canum, the C25 terpenoids might play a defensive role)
Expression: up-regulated (application of salicilic acid and methyl jasmonate induce GFDPS transcript and sesterterpenoid accumulation)
Localisation: chloroplast
Source tissue: glandular trichome (high expression level); leaf
pH optimum: 7.5 (assay at)
Temperature optimum: 30 °C (assay at)
Cloning: gene Lc-GFDPS, DNA and amino acid sequence determination and analysis, phylogenetic analysis, functional recombinant expression in Escherichia coli, and in Arabidopsis thaliana driven by a double CaMV 35S promoter
Names used: GFDP synthase; GFDPS; IDS3; Lc-GFDPS

Nagel, R.; Bernholz, C.; Vranova, E.; Kosuth, J.; Bergau, N.; Ludwig, S.; Wessjohann, L.; Gershenzon, J.; Tissier, A.; Schmidt, A. Arabidopsis thaliana isoprenyl diphosphate synthases produce the C25 intermediate geranylfarnesyl diphosphate (2015), Plant J., 84, 847-859.
Organisms: Arabidopsis thaliana, Arabidopsis thaliana Col-0
Protein: At3g29430 (Q9LIA0), GGPP3 (Q9LUD9), GGPPS9 (Q9LUE1) (gene AtIDS10; gene AtIDS9; At3g29430 (Q9LIA0): cf. EC 2.5.1.29; gene AtIDS9; GGPP3 (Q9LUD9): cf. EC 2.5.1.29; gene AtIDS7; GGPPS9 (Q9LUE1): cf. EC 2.5.1.29; gene AtIDS6) [Arabidopsis thaliana, Arabidopsis thaliana Col-0]
Natural substrates and products: geranylgeranyl diphosphate + isopentenyl diphosphate -> (2E,6E,10E,14E)-geranylfarnesyl diphosphate + diphosphate [Arabidopsis thaliana, Arabidopsis thaliana Col-0]; the enzyme also shows geranylgeranyl diphosphate synthase activity, EC 2.5.1.29 [Arabidopsis thaliana, Arabidopsis thaliana Col-0]; the enzyme also shows geranylgeranyl diphosphate synthase activity, EC 2.5.1.29. The GFDP synthase is not part of a heterodimeric geranylgeranyl diphosphate synthase [Arabidopsis thaliana, Arabidopsis thaliana Col-0]
Metals and ions: Mg2+ (required) [Arabidopsis thaliana]
KM: 0.011 mM for isopentenyl diphosphate (pH 7.2, 30°C, recombinant enzyme) [Arabidopsis thaliana]; 0.014 mM for geranylgeranyl diphosphate (pH 7.2, 30°C, recombinant enzyme) [Arabidopsis thaliana]
Function: malfunction (plants overexpressing gene AtIDS9 display a distinct growth phenotype in which young leaves have bleached patches that are not found on leaves of wild-type or AtIDS11 overexpressing lines) [Arabidopsis thaliana]; GFDP synthase activity is associated with specific amino acid residues of the first arginine-rich motif DDxxxxD [Arabidopsis thaliana]
Localisation: chloroplast (plastoglobules) [Arabidopsis thaliana]; mitochondrion [Arabidopsis thaliana]
Source tissue: leaf (four of the GFDP synthases are targeted to the plastoglobules of the chloroplast and one is targeted to the mitochondria) [Arabidopsis thaliana]; root (predominantly) [Arabidopsis thaliana]
Variants: S175M (the mutated AtIDS7 enzyme produces mainly geranylgeranyl diphosphate and only small quantities of geranylfarnesyl diphosphate) [Arabidopsis thaliana]
pH optimum: 7.2 (assay at) [Arabidopsis thaliana]
Temperature optimum: 30 °C (assay at) [Arabidopsis thaliana]
Cloning: gene AtIDS1, recombinant overexpression of GST-tagged enzyme in Escherichia coli strain BL21, and recombinant enzyme expression in the loss-of-function AtIDS11 mutant ggpps11-4, which has an embryolethal phenotype due to the lack of GGDP. AtIDS1, a predominantly GFDP-producing enzyme that nonetheless forms a sizable amount of GGDP, complements the embryo-lethal phenotype of ggpps11-4. Transient expression of N-terminally GFP-tagged enzyme in Nicotiana benthamiana [Arabidopsis thaliana]; gene AtIDS10, recombinant overexpression of GST-tagged enzyme in Escherichia coli strain BL21, transient expression of N-terminally GFP-tagged enzyme in Nicotiana benthamiana [Arabidopsis thaliana]; gene AtIDS6, recombinant overexpression of GST-tagged enzyme in Escherichia coli strain BL21, transient expression of N-terminally GFP-tagged enzyme in Nicotiana benthamiana [Arabidopsis thaliana]; gene AtIDS7, recombinant overexpression of GST-tagged enzyme in Escherichia coli strain BL21, transient expression of N-terminally GFP-tagged enzyme in Nicotiana benthamiana [Arabidopsis thaliana]; gene AtIDS9, recombinant overexpression of GST-tagged enzyme in Escherichia coli strain BL21 and of N-terminally His6-tagged enzyme in Arabidopsis thaliana ecotype Col-0 under control of CaMV 35S promoter via Agrobacterium tumefaciens strain GV3101 transfection method, and recombinant enzyme expression in the loss-of-function AtIDS11 mutant ggpps11-4, which has an embryolethal phenotype due to the lack of GGDP. Transient expression of N-terminally GFP-tagged enzyme in Nicotiana benthamiana [Arabidopsis thaliana]
Purification: recombinant GST-tagged AtIDS1 from Escherichia coli strain BL21 by glutathione affinity chromatography [Arabidopsis thaliana]
Names used: AtIDS1 [Arabidopsis thaliana]; AtIDS10 [Arabidopsis thaliana]; AtIDS6 [Arabidopsis thaliana]; AtIDS7 [Arabidopsis thaliana]; AtIDS9 [Arabidopsis thaliana]; GFDP synthase [Arabidopsis thaliana]; GFDP-forming enzyme [Arabidopsis thaliana]